Drug group: Thalidomide derivative
KEGG drug group DG03350

Class:
  Antineoplastic

Members:
  D00754  Thalidomide (JAN/USP/INN)  <JP/US>
  Lenalidomide
  D04687  Lenalidomide (JAN/USAN/INN)  <JP/US>
  D09813  Lenalidomide hydrate (JAN)  <JP>
  D08976  Pomalidomide (JAN/USAN/INN)  <JP/US>
  D05054  Mitindomide (USAN/INN)
  Avadomide
  D11132  Avadomide (USAN/INN)
  D11133  Avadomide hydrochloride (USAN)
  Iberdomide
  D11134  Iberdomide (USAN/INN)
  D11135  Iberdomide hydrochloride (JAN/USAN)
  D12000  Mezigdomide (JAN/USAN)
  Golcadomide
  D12324  Golcadomide (USAN/INN)
  D12832  Golcadomide hydrochloride (JAN/USAN)
  D12858  Zelebrudomide (USAN)
  D12933  Cemisidomide (USAN/INN)
